Curated chemical-gene interactions, Comparative Toxicogenomics Database
Organism: Homo sapiens

The compound results in decreased activity of protein:
- CYP3A4 (PMID 16204965)

Compound: vestitol (MeSH C515147)
